Chorismate biosynthesis in Helicobacter pylori (strain P12)

Class: Metabolic intermediate biosynthesis

Sub-pathway: chorismate from D-erythrose 4-phosphate and phosphoenolpyruvate
Step 2 of 7: 3-dehydroquinate synthase, gene aroB (HPP12_0282), UniProt B6JKL2, EC 4.2.3.4
  7-phospho-2-dehydro-3-deoxy-D-arabino-heptonate = 3-dehydroquinate + phosphate [RHEA:21968]
  Cofactors: Co(2+), Zn(2+), NAD(+)
  Location: Cytoplasm
  Function: Catalyzes the conversion of 3-deoxy-D-arabino-heptulosonate 7-phosphate (DAHP) to dehydroquinate (DHQ).
  Evidence for the pathway: by sequence model
Step 3 of 7: 3-dehydroquinate dehydratase, gene aroQ (HPP12_0406), UniProt B6JKY5, EC 4.2.1.10
  3-dehydroquinate = 3-dehydroshikimate + H2O [RHEA:21096]
  Evidence for the pathway: by sequence model
Step 4 of 7: Shikimate dehydrogenase (NADP(+)), gene aroE (HPP12_1215), UniProt B6JN89, EC 1.1.1.25
  shikimate + NADP(+) = 3-dehydroshikimate + NADPH + H(+) [RHEA:17737]
  Evidence for the pathway: by sequence model
Step 5 of 7: Shikimate kinase, gene aroK (HPP12_0156), UniProt B6JPQ5, EC 2.7.1.71
  shikimate + ATP = 3-phosphoshikimate + ADP + H(+) [RHEA:13121]
  Cofactors: Mg(2+)
  Location: Cytoplasm
  Function: Catalyzes the specific phosphorylation of the 3-hydroxyl group of shikimic acid using ATP as a cosubstrate.
  Evidence for the pathway: by sequence model
Step 6 of 7: 3-phosphoshikimate 1-carboxyvinyltransferase, gene aroA (HPP12_1019), UniProt B6JMP3, EC 2.5.1.19
  3-phosphoshikimate + phosphoenolpyruvate => 5-O-(1-carboxyvinyl)-3-phosphoshikimate + phosphate [RHEA:21256]
  Location: Cytoplasm
  Function: Catalyzes the transfer of the enolpyruvyl moiety of phosphoenolpyruvate (PEP) to the 5-hydroxyl of shikimate-3-phosphate (S3P) to produce enolpyruvyl shikimate-3-phosphate and inorganic phosphate.
  Evidence for the pathway: by sequence model
Step 7 of 7: Chorismate synthase, gene aroC (HPP12_0676), UniProt B6JLQ1, EC 4.2.3.5
  5-O-(1-carboxyvinyl)-3-phosphoshikimate = chorismate + phosphate [RHEA:21020]
  Cofactors: FMNH2
  Evidence for the pathway: by sequence model
